Thiamin biosynthetic pathway in yeast
The Structural and Biochemical Foundations of Thiamin Biosynthesis. Christopher T. Jurgenson, et al. Annu Rev Biochem. 2009;78:569-603. PMC6078420, F20
